EC 4.4.1.1: cystathionine gamma-lyase (BRENDA) (part 7 of 9)
Reaction: 2-aminobut-2-enoate = 2-iminobutanoate

Source tissue (continued):
- liver; Rattus norvegicus, Mus musculus, Oncorhynchus mykiss, Ambystoma tigrinum, Homo sapiens [Braunstein 1984, Stipanuk 1982, Towatari 1978, Fearon 1982, Alston 1981, Silverman 1977, Silverman 1976, Beeler 1976, Brown 1974, Brown 1975, Churchich 1972, Matsuo 1958a, Matsuo 1958b, Bikel 1978, Ishii 2004, Okuno 2005, Okuno 2006, Goto 2005, Akahoshi 2006, Pong 2007, Diwakar 2007, Siebert 2008, Olson 2008, Perry 2009, Feng 2009]
- liver; further papers [Linden 2008, Webb 2008, Lee 2008, Mancardi 2009, Martin 2010, Gadalla 2010, Kang 2009, Kandil 2010, Bridges 2012]
- liver (high enzyme activity from late foetal life to maturity); Rattus norvegicus [Heinonen 1973]
- liver (of type 1 diabetic rats); Rattus norvegicus [Manna 2014]
- liver (only in adult tissue, not detectable in fetal, premature and full-term neonatal liver); Homo sapiens [Levonen 2000]
- liver (order of hydrogen sulfide production rates for different tissues are: liver (777 nM/min/g), followed by uterus (168 nM/min/g), fetal membranes (22.3 nM/min/g), placenta (11.1 nM/min/g), compared to human placenta (200 nM/min/g)); Rattus norvegicus [Patel 2009]
- lung; Mus musculus, Rattus norvegicus [Tamizhselvi 2008, Martin 2010]
- lung (mainly expressed in airway and vascular smooth muscle cells in rat lung tissue); Rattus norvegicus [Chen 2009]
- lung epithelial cell; Homo sapiens [Fang 2009]
- macrophage; Mus musculus [Zhu 2010]
- mesenteric artery; Mus musculus [Mancardi 2009]
- microglial cell; Homo sapiens [Lee 2009b]
- MIN-6 cell; Mus musculus [Kaneko 2009]
- monocyte; Homo sapiens [Manna 2014]
- Mueller cell; Ambystoma tigrinum [Pong 2007]
- muscle (smooth muscle cells); Rattus norvegicus [Chen 2007]
- muscle smooth muscle cells; Rattus norvegicus [Yanfei 2006]
- mycelium; Aspergillus nidulans [Wrobel 2008]
- myocardium; Rattus norvegicus [Elsey 2010]
- myometrium (pregnant myometrium, primarily localized to smooth muscle cells of pregnant myometrium); Homo sapiens [You 2011]
- neuroepithelial cell; Danio rerio [Olson 2008]
- neuron; Cerebratulus marginatus [Chernyshev 2014]
- neuron (of lateral nerve cord and in the area of the cell bodies); Cerebratulus marginatus [Chernyshev 2014]
- neuropil; Cerebratulus marginatus [Chernyshev 2014]
- NTERA-2 cell; Homo sapiens [Lee 2009b]
- pacemaker cell; Oryctolagus cuniculus [Xu 2008]
- pancreas; Mus musculus, Rattus norvegicus [Kaneko 2009, Wu 2009, Tamizhselvi 2008, Nishimura 2009]
- pancreatic acinar cell; Mus musculus [Tamizhselvi 2008]
- pancreatic islet; Mus musculus [Kaneko 2009]
- peripheral blood mononuclear cell (peripheral blood mononuclear cells, PBMC, isolated from healthy subjects and type 1 diabetic patients); Homo sapiens [Manna 2014]
- peripheral nerve; Homo sapiens [d’Emmanuele di Villa Bianca 2009]
- placenta; Homo sapiens [Patel 2009]
- placenta (order of hydrogen sulfide production rates for different tissues are: liver (777 nM/min/g), followed by uterus (168 nM/min/g), fetal membranes (22.3 nM/min/g), placenta (11.1 nM/min/g), compared to human placenta (200 nM/min/g)); Rattus norvegicus [Patel 2009]
- portal vein; Rattus norvegicus [Siebert 2008]
- posterior cardinal vein; Oncorhynchus mykiss [Perry 2009]
- preadipocyte; Rattus norvegicus [Feng 2009]
- promastigote; Leishmania mexicana, Leishmania major [Giordana 2014]
- RAW-264.7 cell; Mus musculus [Zhu 2010]
- retina; Ambystoma tigrinum, Sus scrofa [Pong 2007, Opere 2009]
- retina (only trace activity); Mus musculus [Pong 2007]
- root; Arabidopsis thaliana [Jin 2011]
- rosette leaf; Arabidopsis thaliana [Jin 2011]
- seedling; Arabidopsis thaliana [Jin 2011]
- serum; Mus musculus [Yang 2008]
- SH-SY5Y cell; Homo sapiens [Lee 2009b]
- sinoatrial node; Oryctolagus cuniculus [Xu 2008]
- skeletal muscle; Oncorhynchus mykiss [Olson 2008]
- small intestine; Mus musculus [Ishii 2004]
- smooth muscle (primarily localized to smooth muscle cells of pregnant myometrium); Homo sapiens [You 2011]
- spleen; Oncorhynchus mykiss [Perry 2009]
- stem (high expression); Arabidopsis thaliana [Jin 2011]
- stomach; Mus musculus, Rattus norvegicus [Ishii 2004, Martin 2010]
- THP-1 cell; Homo sapiens [Lee 2009b]
- U-118MG cell; Homo sapiens [Lee 2009b]
- U-373MG cell; Homo sapiens [Lee 2009b]
- U-937 cell (a pro-monocytic cell line); Homo sapiens [Manna 2014]
- uterine smooth muscle (order of hydrogen sulfide production rates for different tissues are: liver (777 nM/min/g), followed by uterus (168 nM/min/g), fetal membranes (22.3 nM/min/g), placenta (11.1 nM/min/g), compared to human placenta (200 nM/min/g)); Rattus norvegicus [Patel 2009]
- uterus; Homo sapiens [Patel 2009]
- uterus (order of hydrogen sulfide production rates for different tissues are: liver (777 nM/min/g), followed by uterus (168 nM/min/g), fetal membranes (22.3 nM/min/g), placenta (11.1 nM/min/g), compared to human placenta (200 nM/min/g)); Rattus norvegicus [Patel 2009]
- vaginal smooth muscle; Oryctolagus cuniculus [Srilatha 2009]
- vascular endothelial cell; Homo sapiens [Bauer 2010]
- vascular smooth muscle; Oncorhynchus mykiss [Olson 2008]
- vascular smooth muscle cell; Rattus norvegicus [Chang 2010, Zhong 2009]
- vascular smooth muscle cell (mainly expressed in airway and vascular smooth muscle cells in rat lung tissue); Rattus norvegicus [Chen 2009]
- vascular system; Mus musculus [Yang 2008]
- vascular tissue; Rattus norvegicus [Yang 2004]
- vein; Oncorhynchus mykiss [Olson 2008]
- vena cava; Rattus norvegicus [Siebert 2008]
- WiDr cell; Homo sapiens [Cao 2010]

Post-translational modification:
- enzyme polysulfidation occurs at Cys136 during cystine metabolism and functions to down-regulate cysteine persulfide synthesis by the enzyme; Rattus norvegicus [Araki 2023]
- no modification (does not contain detectable carbohydrate); Mus musculus [Bikel 1978]

Variants:
- CSE-/- mice and CSE-/+ mice, mice genetically deficient in this enzyme display marked hypertension, comparable to that of eNOS-/- mice; Mus musculus [Yang 2008]
- PNG902 and PNG903 strains (cgl, cyuC and mlp mutants), constructing a cgl mutant (PNG901) and comparing it to a similarly constructed cyuC mutant (PNG902). The growth defects in aerated cultures of both mutants are alleviated by supplementation with cysteine (and cystine in the cgl mutant) but not methionine, with the cyuC mutant showing a much higher requirement; Limosilactobacillus reuteri [Lo 2009]
- enzyme silencing by CSE-specific siRNA; Rattus norvegicus [Manna 2014]
- enzyme silencing by CSE-specific siRNA in HEK-293 cells, Hep-G2 cells, and IMR90 cells with loss of the protein band to at least 90% efficacy in the siRNA-transfected samples as compared with the scrambled-siRNA negative control; Homo sapiens [Lee 2014]
- enzyme silencing by CSE-specific siRNA, treatment with acetoacetate and high D-glucose of 25 mM causes a significant decrease in enzyme protein expression compared with those in normal controls, while 4-hydroxybutyrate has no effect; Homo sapiens [Manna 2014]
- gene disruption mutants, lower cephalosporin production in Shenยs defined fermentation medium supplemented with methionine, but not in the same medium without methionine; Acremonium chrysogenum [Liu 2001]
- loss of enzyme activity in patients with hereditary cystathioninuria can be caused by nonsense mutations or by missense mutations; Homo sapiens [Wang 2003]
- pH optima of the mutant enzymes vary from wild-type enzyme, overview; Saccharomyces cerevisiae [Hopwood 2014]
- the total DES activity in mutants des1-1 and des1-2 plants is reduced by 20% to 25% in both mutants relative to their respective wild types; Arabidopsis thaliana [Alvarez 2009]
- various Aspergillus nidulans mutant strains (sconB, metR, metG, mecB, cysB); Aspergillus nidulans [Wrobel 2008]
- C136V (the mutant with increased beta-lyase activity toward L-cystine compared to the wild type enzyme is not inhibited by cysteine persulfide or Na2S4); Rattus norvegicus [Araki 2023]
- C136V/C171V (the mutant shows increased beta-lyase activity toward L-cystine and reduced gamma-lyase activity toward cystathionine compared to the wild type enzyme. The mutant is not inhibited by cysteine persulfide or Na2S4. The cysteine persulfide-producing activity of the mutant is higher than that of the wild type enzyme. Meanwhile, the cysteine-producing activity of this mutant is equivalent to that of the wild type enzyme); Rattus norvegicus [Araki 2023]
- C171V (the mutant with wild type activity is inhibited by cysteine persulfide or Na2S4); Rattus norvegicus [Araki 2023]
- D187A (0.5% of wild-type activity); Homo sapiens [Huang 2009]
- D187A (the mutation results in a loss of enzyme activity); Homo sapiens [Huang 2009]
- E333A (site-directed mutagenesis of the active-site residue, pH optimum 7.8-8.6, the mutant shows increased KM for L-cystathionine up to 17fold, and 2.5fold for O-acetyl-L-serine); Saccharomyces cerevisiae [Hopwood 2014]
- E333A (the mutation leads to 30fold reduction of kcat/Km for L-cystathionine); Saccharomyces cerevisiae [Farsi 2009]
- E333D (site-directed mutagenesis of the active-site residue, pH optimum 7.2-8.0, the mutant shows increased KM for L-cystathionine up to 17fold, and 2.5fold for O-acetyl-L-serine); Saccharomyces cerevisiae [Hopwood 2014]
- E333Q (site-directed mutagenesis of the active-site residue, pH optimum 7.6-8.4, the mutant shows increased KM for L-cystathionine up to 17fold, and 2.5fold for O-acetyl-L-serine); Saccharomyces cerevisiae [Hopwood 2014]
- E333Y (the mutation leads to 30fold reduction of kcat/Km for L-cystathionine); Saccharomyces cerevisiae [Farsi 2009]
- E339A (about 6fold enhancement in H2S production); Homo sapiens [Huang 2009]
- E339A (site-directed mutagenesis, the hyperactive mutant displays a 4fold greater H2S production compared to the wild-type enzyme); Homo sapiens [Lee 2014]
- E339A (the mutant demonstrates an approximately 6fold enhancement in H2S production); Homo sapiens [Huang 2009]
- E339K (the mutant shows increased catalytic efficiency compared to the wild type enzyme); Homo sapiens [Huang 2009]
- E339Y (the mutant shows increased catalytic efficiency compared to the wild type enzyme); Homo sapiens [Huang 2009]
- E349A (activity similar to wild-type); Homo sapiens [Huang 2009]
- E349A (site-directed mutagenesis, the mutant shows similar activity as the wild-type enzyme); Homo sapiens [Lee 2014]
- E349A (the mutant displays enzyme activity comparable to that for wild type enzyme); Homo sapiens [Huang 2009]
- E48A (site-directed mutagenesis of the active-site residue, pH optimum 7.6-8.4); Saccharomyces cerevisiae [Hopwood 2014]
- E48A (the mutation leads to about 6fold reduction of kcat/Km for L-cystathionine); Saccharomyces cerevisiae [Farsi 2009]
- E48A/E333A (site-directed mutagenesis of the active-site residues, pH optimum 8.4-9.2); Saccharomyces cerevisiae [Hopwood 2014]
- E48D (site-directed mutagenesis of the active-site residue, pH optimum 7.07.8); Saccharomyces cerevisiae [Hopwood 2014]
- E48D (the mutation leads to about 5fold reduction of kcat/Km for L-cystathionine); Saccharomyces cerevisiae [Farsi 2009]
- E48D/E333D (site-directed mutagenesis of the active-site residues, pH optimum 7.6-8.4); Saccharomyces cerevisiae [Hopwood 2014]
- E48F (the mutation leads to about 9fold reduction of kcat/Km for L-cystathionine); Saccharomyces cerevisiae [Farsi 2009]
- E48Q (site-directed mutagenesis of the active-site residue, pH optimum 7.4-8.2); Saccharomyces cerevisiae [Hopwood 2014]
- E48Q/E333Q (site-directed mutagenesis of the active-site residues, pH optimum 7.9-8.7); Saccharomyces cerevisiae [Hopwood 2014]
- E59N/R119L/E339V (mutant engineered as an L-Met-degrading enzyme based on the human cystathionine-gamma-lyase); Homo sapiens [Yan 2017]
- K212A (1.3% of wild-type activity, residue involved in binding of pyridoxal 5'-phosphate); Homo sapiens [Huang 2009]
- K212A (the mutation results in a loss of enzyme activity); Homo sapiens [Huang 2009]
- K238A (mutant with complete loss of lyase and racemase activity); Treponema denticola [Cellini 2004]
- N360S (mutation does not alter enzyme conformation, but leads to a 56fold decrease in catalyic efficiency for L-cystathionine); Toxoplasma gondii [Maresi 2018]
- Q240E (missense mutation. Exhibits a 70fold decrease in Vmax compared to that of wild-type CGL. The KMs for L-cystathionine are comparable to that of wild type CGL. The pyridoxal 5'-phosphate content of the Q240E mutant is about 80fold lower than that of wild-type enzyme); Homo sapiens [Zhu 2008]
- R197C (the mutant shows about 44% activity compared to the wild type enzyme); Homo sapiens [Kraus 2009]
- R375A (2% of wild-type activity); Homo sapiens [Huang 2009]
- R375A (the mutation results in a loss of enzyme activity); Homo sapiens [Huang 2009]
- R62A (3% of wild-type activity); Homo sapiens [Huang 2009]
- R62A (the mutation results in a loss of enzyme activity); Homo sapiens [Huang 2009]
- R62H (exchange of Arg62 for His62 shifts the geometry of the active site, decreases the strength of pyridoxal 5'-phosphate binding, and makes this bond pH dependent under physiological conditions); Homo sapiens [Kraus 2009]
- S209A (activity similar to wild-type); Homo sapiens [Huang 2009]
- S209A (the mutant displays enzyme activity comparable to that for wild type enzyme); Homo sapiens [Huang 2009]
- S77A (kinetics are similar to wild-type); Toxoplasma gondii [Maresi 2018]
- S77E (complete loss of activity with cystathionine); Toxoplasma gondii [Maresi 2018]
- T189A (0.5% of wild-type activity); Homo sapiens [Huang 2009]
- T189A (the mutation results in a loss of enzyme activity); Homo sapiens [Huang 2009]
- T211A (activity similar to wild-type); Homo sapiens [Huang 2009]
- T211A (the mutant displays enzyme activity comparable to that for wild type enzyme); Homo sapiens [Huang 2009]
- T311I (the mutant shows wild type activity); Homo sapiens [Kraus 2009]
- T67I (missense mutation. Exhibits a 3.5fold decrease in Vmax compared to that of wild-type CGL. The KMs for L-cystathionine are comparable to that of wild type CGL. The pyridoxal 5'-phosphate content of the T67I mutant is about 4fold lower than that of wild-type enzyme); Homo sapiens [Zhu 2008]
- T67I (the mutant shows about 13% activity compared to the wild type enzyme); Homo sapiens [Kraus 2009]
- Y114A (3% of wild-type activity, residue involved in binding of pyridoxal 5'-phosphate); Homo sapiens [Huang 2009]
- Y114A (site-directed mutagenesis); Homo sapiens [Lee 2014]
- Y114A (the mutation results in a loss of enzyme activity); Homo sapiens [Huang 2009]
- Y114F (the mutation leads to significant increase in the production of H2S by CSE); Homo sapiens [Huang 2009]
- Y123F (mutant with decreased activity); Treponema denticola [Cellini 2004]
- Y123F/Y124F (mutant with decreased activity); Treponema denticola [Cellini 2004]
- Y124F (mutant with 50% of kcat for transamination of L- and D-alanine); Treponema denticola [Cellini 2004]
- Y60A (13% of wild-type activity); Homo sapiens [Huang 2009]
- Y60A (site-directed mutagenesis, inactive mutant, which cannot provide antioxidative activity); Homo sapiens [Lee 2014]
- Y60A (the mutation results in a severe decrease of enzyme activity); Homo sapiens [Huang 2009]
- Y64A (mutant with decreased PLP binding affinity); Treponema denticola [Cellini 2005]

References:
[Braunstein 1984] Braunstein, A.E.; Goryachenkova, E.V. The beta-replacement-specific pyridoxal-P-dependent lyases (1984), Adv. Enzymol. Relat. Areas Mol. Biol., 56, 1-89.
[Stipanuk 1982] Stipanuk, M.H.; Beck, P.W. Characterization of the enzymic capacity for cysteine desulphhydration in liver and kidney of the rat (1982), Biochem. J., 206, 267-277.
[Towatari 1978] Towatari, T.; Tanaka, K.; Yoshikawa, D.; Katunuma, N. Purification and properties of a new cathepsin from rat liver (1978), J. Biochem., 84, 659-671.
[Fearon 1982] Fearon, C.W.; Rodkey, J.A.; Abeles, R.H. Identification of the active-site residue of gamma-cystathionase labeled by the suicide inactivator beta, beta, beta-trifluoroalanine (1982), Biochemistry, 21, 3790-3794.
[Alston 1981] Alston, T.A.; Maramatsu, H.; Ueda, T.; Bright, H.J. Inactivation of gamma-cystathionase by gamma-fluorinated amino acids (1981), FEBS Lett., 128, 293-297.
[Silverman 1977] Silverman, R.B.; Abeles, R.H. Mechanism of inactivation of gamma-cystathionase by beta,beta,beta-trifluoroalanine (1977), Biochemistry, 16, 5515-5520.
[Silverman 1976] Silverman, R.B.; Abeles, R.H. Inactivation of pyridoxal phosphate dependent enzymes by mono- and polyhaloalanines (1976), Biochemistry, 15, 4718-4723.
[Beeler 1976] Beeler, T.; Churchich, J.E. Reactivity of the phosphopyridoxal groups of cystathionase (1976), J. Biol. Chem., 251, 5267-5271.
[Brown 1974] Brown, F.C.; DeFoor, M.C. Gamma-cystathionase of rat liver. The role of sulfhydryl groups in the catalytic function (1974), Eur. J. Biochem., 46, 317-322.
[Brown 1975] Brown, F.C. gamma-Cystathionase of rat liver: effects of pyridoxal phosphate and other compounds on reaction rates (1975), Arch. Biochem. Biophys., 171, 378-384.
[Heinonen 1973] Heinonen, K. Studies on cystathionase activity in rat liver and brain during development. Effects of hormones and amino acids in vivo (1973), Biochem. J., 136, 1011-1015.
[Churchich 1972] Churchich, J.E.; Dupourque, D. Dissociation of cystathionase (1972), Biochem. Biophys. Res. Commun., 46, 524-530.
[Matsuo 1958a] Matsuo, Y.; Greenberg, D.M. A crystalline enzyme that cleaves homoserine and cystathionine (1958), J. Biol. Chem., 234, 507-515.
[Matsuo 1958b] Matsuo, Y.; Greenberg, D.M. A crystalline enzyme that cleaves homoserine and cystathionine (1958), J. Biol. Chem., 234, 516-519.
[Bikel 1978] Bikel, I.; Pavlatos, T.N.; Livingston, D.M. Purification and subunit structure of mouse liver cystathionase (1978), Arch. Biochem. Biophys., 186, 168-174.
[Levonen 2000] Levonen, A.L.; Lapatto, R.; Saksela, M.; Raivio, K.O. Human cystathionine gamma-lyase: developmental and in vitro expression of two isoforms (2000), Biochem. J., 347, 291-295.
[Wang 2003] Wang, J.; Hegele, R.A. Genomic basis of cystathioninuria (MIM 219500) revealed by multiple mutations in cystathionine gamma-lyase (CTH) (2003), Hum. Genet., 112, 404-408.
[Liu 2001] Liu, G.; Casqueiro, J.; Banuelos, O.; Cardoza, R.E.; Gutierrez, S.; Martin, J.F. Targeted inactivation of the mecB gene, encoding cystathionine-gamma-lyase, shows that the reverse transsulfuration pathway is required for high-level cephalosporin biosynthesis in Acremonium chrysogenum C10 but not for methionine induction of the cephalosporin genes (2001), J. Bacteriol., 183, 1765-1772.
[Ishii 2004] Ishii, I.; Akahoshi, N.; Yu, X.N.; Kobayashi, Y.; Namekata, K.; Komaki, G.; Kimura, H. Murine cystathionine gamma-lyase: complete cDNA and genomic sequences, promoter activity, tissue distribution and developmental expression (2004), Biochem. J., 381, 113-123.
[Cellini 2005] Cellini, B.; Bertoldi, M.; Montioli, R.; Borri Voltattorni, C. Probing the role of Tyr 64 of Treponema denticola cystalysin by site-directed mutagenesis and kinetic studies (2005), Biochemistry, 44, 13970-13980.
[Okuno 2005] Okuno, T.; Motobayashi, S.; Ueno, H.; Nakamuro, K. Identification of mouse selenomethionine alpha,gamma-elimination enzyme: cystathionine gamma-lyase catalyzes its reaction to generate methylselenol (2005), Biol. Trace Elem. Res., 108, 245-257.
[Okuno 2006] Okuno, T.; Ueno, H.; Nakamuro, K. Cystathionine gamma-lyase contributes to selenomethionine detoxification and cytosolic glutathione peroxidase biosynthesis in mouse liver (2006), Biol. Trace Elem. Res., 109, 155-171.
[Goto 2005] Goto, T.; Osada, Y.; Funatsu, H.; Sugiyama, H.; Takagi, S.; Mochizuki, A. Characterization of cystathionine g-lyase in the liver of rainbow trout Oncorhynchus mykiss (2005), Fish. Sci., 71, 245-247.
[Cellini 2004] Cellini, B.; Bertoldi, M.; Paiardini, A.; D'Aguanno, S.; Voltattorni, C.B. Site-directed mutagenesis provides insight into racemization and transamination of alanine catalyzed by Treponema denticola cystalysin (2004), J. Biol. Chem., 279, 36898-36905.
[Yang 2004] Yang, G.; Cao, K.; Wu, L.; Wang, R. Cystathionine gamma-lyase overexpression inhibits cell proliferation via a H2S-dependent modulation of ERK1/2 phosphorylation and p21Cip/WAK-1 (2004), J. Biol. Chem., 279, 49199-49205.
[Chen 2007] Chen, C.; Xin, H.; Zhu, Y. Hydrogen sulfide: third gaseous transmitter, but with great pharmacological potential (2007), Acta Pharmacol. Sin., 28, 1709-1716.
[Yanfei 2006] Yanfei, W.; Lin, S.; Junbao, D.; Chaoshu, T. Impact of L-arginine on hydrogen sulfide/cystathionine-gamma-lyase pathway in rats with high blood flow-induced pulmonary hypertension (2006), Biochem. Biophys. Res. Commun., 345, 851-857.
[Akahoshi 2006] Akahoshi, N.; Izumi, T.; Ishizaki, Y.; Ishii, I. Differential induction of cystathionine gamma-lyase in the livers and kidneys of mouse dams during gestation and lactation (2006), Biol. Pharm. Bull., 29, 1799-1802.
[Pong 2007] Pong, W.W.; Stouracova, R.; Frank, N.; Kraus, J.P.; Eldred, W.D. Comparative localization of cystathionine beta-synthase and cystathionine gamma-lyase in retina: differences between amphibians and mammals (2007), J. Comp. Neurol., 505, 158-165.
[Diwakar 2007] Diwakar, L.; Ravindranath, V. Inhibition of cystathionine-gamma-lyase leads to loss of glutathione and aggravation of mitochondrial dysfunction mediated by excitatory amino acid in the CNS (2007), Neurochem. Int., 50, 418-426.
[Siebert 2008] Siebert, N.; Cantre, D.; Eipel, C.; Vollmar, B. H2S contributes to the hepatic arterial buffer response and mediates vasorelaxation of the hepatic artery via activation of K(ATP) channels (2008), Am. J. Physiol. Gastrointest. Liver Physiol., 295, G1266-G1273.
[Olson 2008] Olson, K.R.; Healy, M.J.; Qin, Z.; Skovgaard, N.; Vulesevic, B.; Duff, D.W.; Whitfield, N.L.; Yang, G.; Wang, R.; Perry, S.F. Hydrogen sulfide as an oxygen sensor in trout gill chemoreceptors (2008), Am. J. Physiol. Regul. Integr. Comp. Physiol., 295, R669-R680.
[Perry 2009] Perry, S.F.; McNeill, B.; Elia, E.; Nagpal, A.; Vulesevic, B. Hydrogen sulfide stimulates catecholamine secretion in rainbow trout (Oncorhynchus mykiss) (2009), Am. J. Physiol. Regul. Integr. Comp. Physiol., 296, R133-R140.
[Wrobel 2008] Wrobel, M.; Lewandowska, I.; Bronowicka-Adamska, P.; Paszewski, A. The level of sulfane sulfur in the fungus Aspergillus nidulans wild type and mutant strains (2008), Amino Acids, 37, 565-571.
[Feng 2009] Feng, X.; Chen, Y.; Zhao, J.; Tang, C.; Jiang, Z.; Geng, B. Hydrogen sulfide from adipose tissue is a novel insulin resistance regulator (2009), Biochem. Biophys. Res. Commun., 380, 153-159.
[Zhu 2008] Zhu, W.; Lin, A.; Banerjee, R. Kinetic properties of polymorphic variants and pathogenic mutants in human cystathionine gamma-lyase (2008), Biochemistry, 47, 6226-6232.
[Chen 2009] Chen, Y.H.; Wu, R.; Geng, B.; Qi, Y.F.; Wang, P.P.; Yao, W.Z.; Tang, C.S. Endogenous hydrogen sulfide reduces airway inflammation and remodeling in a rat model of asthma (2009), Cytokine, 45, 117-123.
[Kaneko 2009] Kaneko, Y.; Kimura, T.; Taniguchi, S.; Souma, M.; Kojima, Y.; Kimura, Y.; Kimura, H.; Niki, I. Glucose-induced production of hydrogen sulfide may protect the pancreatic beta-cells from apoptotic cell death by high glucose (2009), FEBS Lett., 583, 377-382.
[Lo 2009] Lo, R.; Turner, M.S.; Barry, D.G.; Sreekumar, R.; Walsh, T.P.; Giffard, P.M. Cystathionine {gamma}-lyase is a component of cystine-mediated oxidative defense in Lactobacillus reuteri BR11 (2009), J. Bacteriol., 191, 1827-1837.
[Linden 2008] Linden, D.R.; Sha, L.; Mazzone, A.; Stoltz, G.J.; Bernard, C.E.; Furne, J.K.; Levitt, M.D.; Farrugia, G.; Szurszewski, J.H. Production of the gaseous signal molecule hydrogen sulfide in mouse tissues (2008), J. Neurochem., 106, 1577-1585.
[Webb 2008] Webb, G.D.; Lim, L.H.; Oh, V.M.; Yeo, S.B.; Cheong, Y.P.; Ali, M.Y.; El Oakley, R.; Lee, C.N.; Wong, P.S.; Caleb, M.G.; Salto-Tellez, M.; Bhatia, M.; Chan, E.S.; Taylor, E.A.; Moore, P.K. Contractile and vasorelaxant effects of hydrogen sulfide and its biosynthesis in the human internal mammary artery (2008), J. Pharmacol. Exp. Ther., 324, 876-882.
[Wu 2009] Wu, L.; Yang, W.; Jia, X.; Yang, G.; Duridanova, D.; Cao, K.; Wang, R. Pancreatic islet overproduction of H2S and suppressed insulin release in Zucker diabetic rats (2009), Lab. Invest., 89, 59-67.
[Lee 2008] Lee, A.T.; Shah, J.J.; Li, L.; Cheng, Y.; Moore, P.K.; Khanna, S. A nociceptive-intensity-dependent role for hydrogen sulphide in the formalin model of persistent inflammatory pain (2008), Neuroscience, 152, 89-96.
[Tamizhselvi 2008] Tamizhselvi, R.; Moore, P.K.; Bhatia, M. Inhibition of hydrogen sulfide synthesis attenuates chemokine production and protects mice against acute pancreatitis and associated lung injury (2008), Pancreas, 36, e24-e31.
[Patel 2009] Patel, P.; Vatish, M.; Heptinstall, J.; Wang, R.; Carson, R.J. The endogenous production of hydrogen sulphide in intrauterine tissues (2009), Reprod. Biol. Endocrinol., 7, 10.
[Yang 2008] Yang, G.; Wu, L.; Jiang, B.; Yang, W.; Qi, J.; Cao, K.; Meng, Q.; Mustafa, A.K.; Mu, W.; Zhang, S.; Snyder, S.H.; Wang, R. H2S as a physiologic vasorelaxant: hypertension in mice with deletion of cystathionine gamma-lyase (2008), Science, 322, 587-590.
[Xu 2008] Xu, M.; Wu, Y.M.; Li, Q.; Wang, X.; He, R.R. Electrophysiological effects of hydrogen sulfide on pacemaker cells in sinoatrial nodes of rabbits (2008), Sheng Li Xue Bao, 60, 175-180.
[Cao 2010] Cao, Q.; Zhang, L.; Yang, G.; Xu, C.; Wang, R. Butyrate-stimulated H2S production in colon cancer cells (2010), Antioxid. Redox Signal., 12, 1101-1109.
[Farsi 2009] Farsi, A.; Lodha, P.H.; Skanes, J.E.; Los, H.; Kalidindi, N.; Aitken, S.M. Interconversion of a pair of active-site residues in Escherichia coli cystathionine gamma-synthase, E. coli cystathionine beta-lyase, and Saccharomyces cerevisiae cystathionine gamma-lyase and development of tools for the investigation of their mechanisms (2009), Biochem. Cell Biol., 87, 445-457.
[Chang 2010] Chang, T.; Untereiner, A.; Liu, J.; Wu L. Interaction of methylglyoxal and hydrogen sulfide in rat vascular smooth muscle cells (2010), Antioxid. Redox Signal., 12, 1093-1100.
[Bauer 2010] Bauer, C.C.; Boyle, J.P.; Porter, K.E., Peers, C. Modulation of Ca2+ signalling in human vascular endothelial cells by hydrogen sulfide (2010), Atherosclerosis, 209, 374-380.
[Mancardi 2009] Mancardi, D.; Penna, C.; Merlino, A.; Del Soldato, P.; Wink, D.A.; Pagliaro, P. Physiological and pharmacological features of the novel gasotransmitter: hydrogen sulfide (2009), Biochim. Biophys. Acta, 87, 864-872.
[Zhu 2010] Zhu, X.Y.; Liu, S.J.; Liu, Y.J.; Wang, S.; Ni, X. Glucocorticoids suppress cystathionine gamma-lyase expression and H2S production in lipopolysaccharide-treated macrophages (2010), Cell. Mol. Life Sci., 67, 1119-1132.
[Zhong 2009] Zhong, G.Z.; Yang, X.C.; Jia, L.P.; Chen, F.R.; Cui, M.. Inhibition of the cystathionine-gamma-lyase/hydrogen sulfide pathway in rat vascular smooth muscle cells by cobalt-60 gamma radiation (2009), Chin. Med. J., 122, 326-330.
[Martin 2010] Martin, G.R.; McKnight, G.W.; Dicay, M.S.; Coffin, C.S.; Ferraz, J.G.; Wallace, J.L. Hydrogen sulphide synthesis in the rat and mouse gastrointestinal tract (2010), Dig. Liver Dis., 42, 103-109.
[Nishimura 2009] Nishimura, S.; Fukushima, O.; Ishikura, H.; Takahashi, T.; Matsunami, M.; Tsujiuchi, T.; Sekiguchi, F.; Naruse, M.; Kamanaka, Y.; Kawabata, A. Hydrogen sulfide as a novel mediator for pancreatic pain in rodents (2009), Gut, 58, 762-770.
[Elsey 2010] Elsey, D.J.; Fowkes, R.C.; Baxter, G.F. L-cysteine stimulates hydrogen sulfide synthesis in myocardium associated with attenuation of ischemia-reperfusion injury (2010), J. Cardiovasc. Pharmacol. Ther., 15, 53-59.
[Huang 2009] Huang, S.; Chua, J.H.; Yew, W.S.; Sivaraman, J.; Moore, P.K.; Tan, C.H.; Deng, L.W. Site-directed mutagenesis on human cystathionine-gamma-lyase reveals insights into the modulation of H2S production (2009), J. Mol. Biol., 396, 708-718.
[Gadalla 2010] Gadalla, M.M.; Snyder, S.H. Hydrogen sulfide as a gasotransmitter (2010), J. Neurochem., 113, 14-26.
[Srilatha 2009] Srilatha, B.; Hu, L.; Adaikan, G.P.; Moore, P.K. Initial characterization of hydrogen sulfide effects in female sexual function (2009), J. Sex Med., 6, 1875-1884.
[Kang 2009] Kang, K.; Zhao, M.; Jiang, H.; Tan, G.; Pan, S.; Sun, X. Role of hydrogen sulfide in hepatic ischemia-reperfusion-induced injury in rats (2009), Liver Transpl., 15, 1306-1314.
[Kraus 2009] Kraus, J.P.; Hasek, J.; Kozich, V.; Collard, R.; Venezia, S.; Janosíková, B.; Wang, J.; Stabler, S.P.; Allen, R.; Jakobs, C.; Finn, C.T.; Chien, Y.H.; Hwu, W.L.; Hegele, R.A.; Mudd, S.H. Cystathionine gamma-lyase: Clinical, metabolic, genetic, and structural studies (2009), Mol. Genet. Metab., 97, 250-259.
[Lee 2009b] Lee, M.; Schwab, C.; Yu, S.; McGeer, E.; McGeer, P.L. Astrocytes produce the antiinflammatory and neuroprotective agent hydrogen sulfide (2009), Neurobiol. Aging, 30, 1523-1534.
[Kandil 2010] Kandil, S., Brennan, L., McBean, G.J. Glutathione depletion causes a JNK and p38MAPK-mediated increase in expression of cystathionine-gamma-lyase and upregulation of the transsulfuration pathway in C6 glioma cells (2010), Neurochem. Int., 56, 611-619.
[Opere 2009] Opere, C.A.; Monjok, E.M.; Kulkarni, K.H.; Njie, Y.F.; Ohia, S.E. Regulation of [3H] D-aspartate release from mammalian isolated retinae by hydrogen sulfide (2009), Neurochem. Res., 34, 1962-1968.
[Fang 2009] Fang, L.P.; Lin, Q.; Tang, C.S.; Liu, X.M. Hydrogen sulfide attenuates epithelial-mesenchymal transition of human alveolar epithelial cells (2009), Pharmacol. Res., 61, 298-305.
[Alvarez 2009] Alvarez, C.; Calo, L.; Romero, L.C.; Garcํa, I.; Gotor, C. An O-acetylserine(thiol)lyase homolog with L-cysteine desulfhydrase activity regulates cysteine homeostasis in Arabidopsis (2009), Plant Physiol., 152, 656-669.
[d’Emmanuele di Villa Bianca 2009] d’Emmanuele di Villa Bianca, R.; Sorrentino, R.; Maffia, P.; Mirone, V.; Imbimbo, C.; Fusco, F.; De Palma, R.; Ignarro, L.J.; Cirino, G. Hydrogen sulfide as a mediator of human corpus cavernosum smooth-muscle relaxation (2009), Proc. Natl. Acad. Sci. USA, 106, 4513-4518.
[You 2011] You, X.J.; Xu, C.; Lu, J.Q.; Zhu, X.Y.; Gao, L.; Cui, X.R.; Li, Y.; Gu, H.; Ni, X. Expression of cystathionine beta-synthase and cystathionine gamma-lyase in human pregnant myometrium and their roles in the control of uterine contractility (2011), PLoS ONE, 6, e23788.
[Bridges 2012] Bridges, C.C.; Krasnikov, B.F.; Joshee, L.; Pinto, J.T.; Hallen, A.; Li, J.; Zalups, R.K.; Cooper, A.J. New insights into the metabolism of organomercury compounds: mercury-containing cysteine S-conjugates are substrates of human glutamine transaminase K and potent inactivators of cystathionine gamma-lyase (2012), Arch. Biochem. Biophys., 517, 20-29.
[Jin 2011] Jin, Z.; Shen, J.; Qiao, Z.; Yang, G.; Wang, R.; Pei, Y. Hydrogen sulfide improves drought resistance in Arabidopsis thaliana (2011), Biochem. Biophys. Res. Commun., 414, 481-486.
[Lee 2014] Lee, Z.W.; Low, Y.L.; Huang, S.; Wang, T.; Deng, L.W. The cystathionine beta-lyase/hydrogen sulfide system maintains cellular glutathione status (2014), Biochem. J., 460, 425-435.
[Hopwood 2014] Hopwood, E.M.; Ahmed, D.; Aitken, S.M. A role for glutamate-333 of Saccharomyces cerevisiae cystathionine gamma-lyase as a determinant of specificity (2014), Biochim. Biophys. Acta, 1844, 465-472.
[Manna 2014] Manna, P.; Gungor, N.; McVie, R.; Jain, S.K. Decreased cystathionine-gamma-lyase (CSE) activity in livers of type 1 diabetic rats and peripheral blood mononuclear cells (PBMC) of type 1 diabetic patients (2014), J. Biol. Chem., 289, 11767-11778.
[Giordana 2014] Giordana, L.; Mantilla, B.S.; Santana, M.; Silber, A.M.; Nowicki, C. Cystathionine gamma-lyase, an enzyme related to the reverse transsulfuration pathway, is functional in Leishmania spp. (2014), J. Eukaryot. Microbiol., 61, 204-213.
[Chernyshev 2014] Chernyshev, A.; Kotsyuba, E. Cystathionine beta-synthase and cystathionine gamma-lyase in tissues of the nemertean Cerebratulus marginatus Renier, 1804 (nemertea) (2014), Russ. J. Mar. Biol., 40, 53-58.
[Yan 2017] Yan, W.; Stone, E.; Zhang, Y.J. Structural snapshots of an engineered cystathionine-gamma-lyase reveal the critical role of electrostatic interactions in the active site (2017), Biochemistry, 56, 876-885 .
[Maresi 2018] Maresi, E.; Janson, G.; Fruncillo, S.; Paiardini, A.; Vallone, R.; Dominici, P.; Astegno, A. Functional characterization and structure-guided mutational analysis of the transsulfuration enzyme cystathionine gamma-lyase from Toxoplasma gondii (2018), Int. J. Mol. Sci., 19, 2111 .
[Araki 2023] Araki, S.; Takata, T.; Ono, K.; Sawa, T.; Kasamatsu, S.; Ihara, H.; Kumagai, Y.; Akaike, T.; Watanabe, Y.; Tsuchiya, Y. Cystathionine gamma-lyase self-inactivates by polysulfidation during cystine metabolism (2023), Int. J. Mol. Sci., 24, 9982.